INO80: pathway-derived functional interactions
Reactome functional interaction network. Organism: Homo sapiens.

INO80 acts on [activation] CETN2, COPS2, COPS3, COPS4, COPS5, COPS6, COPS7A, COPS7B, COPS8, CUL4A, CUL4B, DDB1, DDB2, GPS1, RAD23B, RBX1, XPC.
INO80 is acted on by [expression control] SRF.
INO80 is functionally linked, without direction, to [same complex, shared input] UCHL5.
INO80 is functionally linked, without direction, to [same complex] ACTB, ACTL6A, ACTR5, ACTR8, INO80B, INO80C, INO80D, INO80E, MCRS1, NFRKB, RUVBL1, TFPT, YY1.